Liver development enabled by ap2m1a Drer
GO-CAM causal activity model. Organism: Danio rerio.
Gene products: ap2m1a

Activities:
1. activity of ap2m1a [PMID 41327404]
   is causally upstream of or within liver development [PMID 41327404]